Organisms with evidence: Methanosarcina barkeri, Methanosarcina acetivorans
Source: MetaCyc
The source copy stores no step order; order and directions below are inferred from shared metabolites.

Reactions in order:
1. dimethyl sulfide + a [Co(I) methanethiol-specific corrinoid protein] + H+ <=> methanethiol + a [methyl-Co(III) methanethiol-specific corrinoid protein] (EC 2.1.1.251)
   enzyme: dimethylsulfide:MtsB protein methyltransferase [Methanosarcina barkeri], encoded by mtsA (Q48924); activated by methionol (allosteric), Zn2+ (allosteric)
2. methyl-CoM + a [Co(I) methanethiol-specific corrinoid protein] + H+ <=> a [methyl-Co(III) methanethiol-specific corrinoid protein] + coenzyme M (EC 2.1.1.251)
   enzyme: methylated MtsB protein:coenzyme M methyltransferase [Methanosarcina barkeri], encoded by mtsA (Q48924); activated by Zn2+ (allosteric)
   enzyme: [methyl-Co(III) methanethiol-specific corrinoid protein]:coenzyme M methyltransferase [Methanosarcina acetivorans], encoded by mtpA (Q8TII4)

Genes (2): mtsA, mtpA

The pathway described above is: methanogenesis from dimethylsulfide

Identifier: PWY-5258
Pathway class: Methanogenesis; Sulfur Compound Metabolism
Expected taxonomic range: Euryarchaeota
